2,2',4,4',6,6'-Hexachlorobiphenyl
KEGG compound C14202
Also called: PCB 155

## Properties
* Formula: C12H4Cl6
* Exact mass: 357.8444
* Mol weight: 360.87

## Cross-references
* CAS: 33979-03-2
* PubChem: 7847012
* ChEBI: 34203
* NIKKAJI: J150.413D
